Peptide hormone biosynthesis

Organism: Homo sapiens
Source: Reactome R-HSA-209952; GO: peptide hormone processing (GO:0016486)

Parent pathway: Peptide hormone metabolism
Sub-pathways:
- Glycoprotein hormones

Peptide hormones are peptides that are secreted directly into the blood stream (endocrine hormones). They are synthesized as precursors that require proteolytic processing (not discussed here) to generate the biologically active peptides that mediate neurotransmission and hormonal action. Glycoprotein hormones (those which include carbohydrate side-chains) and the processing of corticotropin are annotated here.
PMID: 4368999

Steps:

(1) Corticotropin cleavage from POMC
Corticotropin (adrenocorticotropic hormone, ACTH) is a 39-amino acid polypeptide hormone produced and secreted by the pituitary gland. It is often produced in response to biological stress (along with corticotropin-releasing hormone). Its principal effects are increased production of androgens and cortisol. Corticotropin is processed from the precursor pro-opiomelanocortin (POMC). The enzyme that performs the cleavage of POMC to corticotropin is prohormone convertase 1 (PC1). In addition to corticotropin, POMC is processed into other small, biologically active fragments. These include lipotropins, melanocyte-stimulating hormone and endorphins.
POMC(1-241) => POMC(138-176)
Takes place in: secretory granule lumen
Catalyst: PC1:calcium cofactor, serine-type endopeptidase activity (EC 3.4.21.-)
Where:
  PC1:calcium cofactor = complex of Ca2+, PCSK1
PMID: 9207799, 14463577

Members (sub-pathways included) (12): CGA, CGB3, FSHB, INHA, INHBA, INHBB, INHBC, INHBE, LHB, PCSK1, POMC, TSHB